Closteroviridae coat protein
KEGG ortholog K27014

[Functional classification]
- KEGG Orthology (KO) > Not Included in Pathway or Brite > Unclassified: genetic information processing > Viral proteins
